Organism: Nostoc sp. (strain PCC 7120 / SAG 25.82 / UTEX 2576)

Member: Phosphate acyltransferase, gene plsX (alr0238), UniProt Q8Z063, EC 2.3.1.274
  a fatty acyl-[ACP] + phosphate = an acyl phosphate + holo-[ACP] [RHEA:42292]
  Location: Cytoplasm
  Evidence for the pathway: by sequence model
Member: Glycerol-3-phosphate acyltransferase, gene plsY (all0492), UniProt Q8YZG8, EC 2.3.1.275
  an acyl phosphate + sn-glycerol 3-phosphate = a 1-acyl-sn-glycero-3-phosphate + phosphate [RHEA:34075]
  Location: Cell inner membrane; Multi-pass membrane protein
  Evidence for the pathway: by sequence model

Pathway: phospholipid metabolism (lipid metabolism) in Nostoc sp. (strain PCC 7120 / SAG 25.82 / UTEX 2576).
